Monoglucosyl-1,2 dianteisoheptadecanoylglycerol (cpd15741) in ModelSEED biochemistry

formula C43H82O10, charge 0, mass 758.0

Formed in:
- UDP-glucose + 1,2-Dianteisoheptadecanoyl-sn-glycerol <=> UDP + H+ + Monoglucosyl-1,2 dianteisoheptadecanoylglycerol (rxn10284)
Consumed in:
- 0.01816 phosphatidylethanolamine ditetradecanoyl + 0.07327 phosphatidylethanolamine dihexadecanoyl + 0.02483 phosphatidylethanolamine dioctadecanoyl + 0.005699 Phosphatidylglycerol ditetradecanoyl + 0.02308 Phosphatidylglycerol dihexadecanoyl + 0.007846 Phosphatidylglycerol dioctadecanoyl + 0.05369 Diisoheptadecanoylphosphatidylethanolamine + 0.1262 Dianteisoheptadecanoylphosphatidylethanolamine + 0.008684 Diisotetradecanoylphosphatidylethanolamine + 0.1459 Diisopentadecanoylphosphatidylethanolamine + 0.2473 Dianteisopentadecanoylphosphatidylethanolamine + 0.0341 Diisohexadecanoylphosphatidylethanolamine + 0.008709 Triglucosyl-1,2 dipalmitoylglycerol + 0.002095 Triglucosyl-1,2 dimyristoylglycerol + 0.003029 Triglucosyl-1,2 distearoylglycerol + 0.006468 Triglucosyl-1,2 diisoheptadecanoylglycerol + 0.0152 Triglucosyl-1,2 dianteisoheptadecanoylglycerol + 0.001002 Triglucosyl-1,2 diisotetradecanoylglycerol + 0.0171 Triglucosyl-1,2 diisopentadecanoylglycerol + 0.02897 Triglucosyl-1,2 dianteisopentadecanoylglycerol + 0.004053 Triglucosyl-1,2 diisohexadecanoylglycerol + 0.01694 Diisoheptadecanoylphosphatidylglycerol + 0.03982 Dianteisoheptadecanoylphosphatidylglycerol + 0.002726 Diisotetradecanoylphosphatidylglycerol + 0.04589 Diisopentadecanoylphosphatidylglycerol + 0.07776 Dianteisopentadecanoylphosphatidylglycerol + 0.01074 Diisohexadecanoylphosphatidylglycerol + 0.01447 Diglucosyl-1,2 dipalmitoylglycerol + 0.003517 Diglucosyl-1,2 dimyristoylglycerol + 0.004989 Diglucosyl-1,2 distearoylglycerol + 0.0107 Diglucosyl-1,2 diisoheptadecanoylglycerol + 0.02515 Diglucosyl-1,2 dianteisoheptadecanoylglycerol + 0.001682 Diglucosyl-1,2 diisotetradecanoylglycerol + 0.02855 Diglucosyl-1,2 diisopentadecanoylglycerol + 0.04838 Diglucosyl-1,2 dianteisopentadecanoylglycerol + 0.006735 Diglucosyl-1,2 diisohexadecanoylglycerol + 0.01119 Monoglucosyl-1,2 dipalmitoylglycerol + 0.00276 Monoglucosyl-1,2 dimyristoylglycerol + 0.003807 Monoglucosyl-1,2 distearoylglycerol + 0.008216 Monoglucosyl-1,2 diisoheptadecanoylglycerol + 0.01931 Monoglucosyl-1,2 dianteisoheptadecanoylglycerol + 0.00132 Monoglucosyl-1,2 diisotetradecanoylglycerol + 0.02224 Monoglucosyl-1,2 diisopentadecanoylglycerol + 0.03768 Monoglucosyl-1,2 dianteisopentadecanoylglycerol + 0.005208 Monoglucosyl-1,2 diisohexadecanoylglycerol + 0.002845 Palmitoyllysylphophatidylglycerol + 0.0006934 Myristoyllysylphophatidylglycerol + 0.0009777 Stearoyllysylphophatidylglycerol + 0.0021 Isoheptadecanoyllysylphophatidylglycerol + 0.004935 Anteisoheptadecanoyllysylphophatidylglycerol + 0.0003316 Isotetradecanoyllysylphophatidylglycerol + 0.005621 Isopentadecanoyllysylphophatidylglycerol + 0.009523 Anteisopentadecanoyllysylphophatidylglycerol + 0.001324 Isohexadecanoyllysylphophatidylglycerol + 0.0005977 Palmitoylcardiolipin (B. subtilis) + 0.0001484 Myristoylcardiolipin (B. subtilis) + 0.0002022 Stearoylcardiolipin (B. subtilis) + 0.0004375 Isoheptadecanoylcardiolipin (B. subtilis) + 0.001028 Anteisoheptadecanoylcardiolipin (B. subtilis) + 0.001192 Isopentadecanoylcardiolipin (B. subtilis) + 0.002019 Anteisopentadecanoylcardiolipin (B. subtilis) + 0.0002781 Isohexadecanoylcardiolipin (B. subtilis) <=> Lipid composition of B. subtilis (rxn10201)
- UDP-glucose + Monoglucosyl-1,2 dianteisoheptadecanoylglycerol <=> UDP + H+ + Diglucosyl-1,2 dianteisoheptadecanoylglycerol (rxn10275)
- 0.0115188 Phosphatidylglycerol ditetradecanoyl + 0.0466491 Phosphatidylglycerol dihexadecanoyl + 0.0158583 Phosphatidylglycerol dioctadecanoyl + 0.0176025 Triglucosyl-1,2 dipalmitoylglycerol + 0.00423439 Triglucosyl-1,2 dimyristoylglycerol + 0.00612218 Triglucosyl-1,2 distearoylglycerol + 0.0130731 Triglucosyl-1,2 diisoheptadecanoylglycerol + 0.0307221 Triglucosyl-1,2 dianteisoheptadecanoylglycerol + 0.00202523 Triglucosyl-1,2 diisotetradecanoylglycerol + 0.0345623 Triglucosyl-1,2 diisopentadecanoylglycerol + 0.0585539 Triglucosyl-1,2 dianteisopentadecanoylglycerol + 0.00819188 Triglucosyl-1,2 diisohexadecanoylglycerol + 0.0342389 Diisoheptadecanoylphosphatidylglycerol + 0.0804838 Dianteisoheptadecanoylphosphatidylglycerol + 0.00550976 Diisotetradecanoylphosphatidylglycerol + 0.0927524 Diisopentadecanoylphosphatidylglycerol + 0.157168 Dianteisopentadecanoylphosphatidylglycerol + 0.0217076 Diisohexadecanoylphosphatidylglycerol + 0.0292466 Diglucosyl-1,2 dipalmitoylglycerol + 0.00710852 Diglucosyl-1,2 dimyristoylglycerol + 0.0100837 Diglucosyl-1,2 distearoylglycerol + 0.0216267 Diglucosyl-1,2 diisoheptadecanoylglycerol + 0.0508329 Diglucosyl-1,2 dianteisoheptadecanoylglycerol + 0.00339964 Diglucosyl-1,2 diisotetradecanoylglycerol + 0.057705 Diglucosyl-1,2 diisopentadecanoylglycerol + 0.0977851 Diglucosyl-1,2 dianteisopentadecanoylglycerol + 0.0136127 Diglucosyl-1,2 diisohexadecanoylglycerol + 0.0226171 Monoglucosyl-1,2 dipalmitoylglycerol + 0.00557848 Monoglucosyl-1,2 dimyristoylglycerol + 0.00769467 Monoglucosyl-1,2 distearoylglycerol + 0.0166061 Monoglucosyl-1,2 diisoheptadecanoylglycerol + 0.0390292 Monoglucosyl-1,2 dianteisoheptadecanoylglycerol + 0.00266797 Monoglucosyl-1,2 diisotetradecanoylglycerol + 0.0449513 Monoglucosyl-1,2 diisopentadecanoylglycerol + 0.0761584 Monoglucosyl-1,2 dianteisopentadecanoylglycerol + 0.0105264 Monoglucosyl-1,2 diisohexadecanoylglycerol + 0.00575028 Palmitoyllysylphophatidylglycerol + 0.00140149 Myristoyllysylphophatidylglycerol + 0.00197612 Stearoyllysylphophatidylglycerol + 0.0042445 Isoheptadecanoyllysylphophatidylglycerol + 0.00997457 Anteisoheptadecanoyllysylphophatidylglycerol + 0.000670226 Isotetradecanoyllysylphophatidylglycerol + 0.0113611 Isopentadecanoyllysylphophatidylglycerol + 0.0192478 Anteisopentadecanoyllysylphophatidylglycerol + 0.00267606 Isohexadecanoyllysylphophatidylglycerol + 0.00120806 Palmitoylcardiolipin (B. subtilis) + 0.000299945 Myristoylcardiolipin (B. subtilis) + 0.000408685 Stearoylcardiolipin (B. subtilis) + 0.00088427 Isoheptadecanoylcardiolipin (B. subtilis) + 0.00207778 Anteisoheptadecanoylcardiolipin (B. subtilis) + 0.00240926 Isopentadecanoylcardiolipin (B. subtilis) + 0.00408078 Anteisopentadecanoylcardiolipin (B. subtilis) + 0.000562093 Isohexadecanoylcardiolipin (B. subtilis) <=> Lipid composition of B. subtilis (rxn13568)